Cd19 (MGI:MGI:88319)
Organism: Mus musculus
Type: Gene Ontology causal activity model

Annotated activities:
- Cd19 acts causally upstream of or within B cell receptor signaling pathway (occurs in B cell) [direct assay: PMID 9254656]
- Cd19 acts causally upstream of or within positive regulation of release of sequestered calcium ion into cytosol (occurs in B cell) [genetic interaction: PMID 19228876]
Other statements:
- Cd19 (located in external side of plasma membrane (part of T cell)) [direct assay: PMID 15368291]
- Cd19 (located in external side of plasma membrane (part of femur; part of B cell)) [direct assay: PMID 15909309]
- Cd19 (located in external side of plasma membrane (part of leukocyte)) [direct assay: PMID 20709950]
- Cd19 (located in external side of plasma membrane) [direct assay: PMID 12882831]
- Cd19 (part of protein-containing complex) [sequence orthology: PMID 23071339]